Type: protein
Organism: Homo sapiens

Targets:
- [this protein] up-regulates the activity of MDM2 by binding. PMID 16107876
- [this protein] represses the expression of ALDOA by transcriptional regulation (indirect). PMID 17900823
- [this protein] represses the expression of Aldolase (protein family) by transcriptional regulation (indirect). PMID 17900823
- [this protein] destabilizes FBP1 by ubiquitination. PMID 28394358

Regulator: TRIM28
Identifier: Q13263
Protein name: Transcription intermediary factor 1-beta